Pathway figure: Role of Akr1b7 in bile acids metabolism and signaling pathway
Paper: Aldo-Keto Reductases 1B in Endocrinology and Metabolism. Emilie Pastel, et al. Front Pharmacol. 2012;3:148. PMC3410611, F5

Caption: Role of Akr1b7 in bile acids metabolism and signaling pathway. Akr1b7 has the ability to reduce 3-keto bile acids to their less toxic 3β-hydroxy derivatives. In turn, bile acids can stimulate detoxification activity of Akr1b7, enhancing its capacity to reduce carbonyl and 3-keto bile acids. In addition to bile acids detoxification, Akr1b7 is also one of their target genes. In liver and intestine, bile acids induce the FXR-dependent Akr1b7 transcription. The forced expression of Akr1b7 in mouse liver by the mean of recombinant adenovirus results in the down-regulation of gluconeogenesis and lipid metabolism. Mechanisms involved are not unravel yet but could rely on the up-regulation of SHP expression. Increased SHP levels could in turn repress both FOXO and LXR, leading to the inhibition of gluconeogenic genes and lipogenic genes, respectively. The mechanism by which Akr1b7 accumulation modulates the SHP gene expression appears independent from FXR and remains to be discovered (dashed lines).
